Glutathione S-transferase A4 (GSTA4, UniProt O15217)

Organism: Homo sapiens
EC: 2.5.1.18
Copies in the complex: 2

Reactions catalysed:
Aldophosphamide + Glutathione => 4-Glutathionyl cyclophosphamide + Water

Function:
Conjugation of reduced glutathione to a wide number of exogenous and endogenous hydrophobic electrophiles. This isozyme has a high catalytic efficiency with 4-hydroxyalkenals such as 4-hydroxynonenal (4-HNE).